# ANTXR1
Organism: Homo sapiens
Protein name: Anthrax toxin receptor 1

Ligands in cell-cell communication lists:
WNT5A (Protein Wnt-5a): listed by CellPhoneDB (via LIANA), CellTalkDB, LIANA consensus, NicheNet v1; predicted; PMID 32103204
GDF11 (Growth/differentiation factor 11): listed by CellPhoneDB (via LIANA), LIANA consensus, NicheNet v1; predicted
TREML2 (Trem-like transcript 2 protein): listed by Cellinker (via LIANA)